A KEGG ortholog group

[Reactions catalysed]
- D-Altronate <=> 2-Dehydro-3-deoxy-D-gluconate + H2O (R01540)

[Pathways]
- Pentose and glucuronate interconversions (map00040)
- Metabolic pathways (map01100)
- Microbial metabolism in diverse environments (map01120)

[Modules]
- Galacturonate degradation, bacteria, galacturonate => pyruvate + glyceraldehyde-3P (M00631)

[Functional classification]
- Enzymes > 4. Lyases > 4.2  Carbon-oxygen lyases > 4.2.1  Hydro-lyases > 4.2.1.7  altronate dehydratase

The ortholog described above: altronate dehydratase small subunit
KEGG ortholog K16849
Symbol: uxaA1
EC: 4.2.1.7

[Cross-references]
- COG: COG2721
- GO: 0008789
